DENG_ATPRMT5-MUTANT_DIFF
Arabidopsis thaliana, PlantGSEA

Diff-List of genes with splicing defects in atprmt5 mutants (Table S3 PubmedID:20956294)

Protein arginine methylation, one of the most abundant and important posttranslational modifications, is involved in a multitude of biological processes in eukaryotes, such as transcriptional regulation and RNA processing. Symmetric arginine dimethylation is required for snRNP biogenesis and is assumed to be essential for pre-mRNA splicing; however, except for in vitro evidence, whether it affects splicing in vivo remains elusive. Mutation in an Arabidopsis symmetric arginine dimethyltransferase, atPRMT5, causes pleiotropic developmental defects, including late flowering, but the underlying molecular mechanism is largely unknown. Here we show that atPRMT5 methylates a wide spectrum of substrates, including some RNA binding or processing factors and U snRNP atSmD1, D3, and atLSm4 proteins, which are involved in RNA metabolism. RNA-seq analyses reveal that atPRMT5 deficiency causes splicing defects in hundreds of genes involved in multiple biological processes. The splicing defects are identified in transcripts of several RNA processing factors involved in regulating flowering time. In particular, splicing defects at the flowering regulator flowering locus KH domain (FLK) in atprmt5 mutants reduce its functional transcript and protein levels, resulting in the up-regulation of a flowering repressor flowering locus C (FLC) and consequently late flowering. Taken together, our findings uncover an essential role for arginine methylation in proper pre-mRNA splicing that impacts diverse developmental processes

Authors: Liming Lai and Xijin Ge
Collection: Literature

Genes (287):
AAE1, ABCI13, ABIL4, ACA1, ACLB-1, ACO1, ADF1, ADK2, AGT, AL3, ALDH3F1, ALDH3I1, APE2, APT3, ARF1, ASD1, ASG2, AT1G02610, AT1G03210, AT1G06690, AT1G09010, AT1G11360, AT1G15125, AT1G15180, AT1G16960,
AT1G19130, AT1G21065, AT1G23130, AT1G25520, AT1G29120, AT1G29660, AT1G30630, AT1G32090, AT1G32740, AT1G44770, AT1G50440, AT1G52710, AT1G54260, AT1G54450, AT1G63490, AT1G63880, AT1G64650, AT1G67720, AT1G70820, AT1G73660, AT1G73920, AT1G76570, AT1G79990, AT2G01460, AT2G06025,
AT2G07360, AT2G16750, AT2G17320, AT2G17340, AT2G19080, AT2G30600, AT2G31580, AT2G33830, AT2G35880, AT2G41090, AT2G41705, AT2G42220, AT2G42320, AT2G43560, AT2G45540, AT2G47390, AT3G01490, AT3G02070, AT3G05910, AT3G06670, AT3G08840, AT3G10030, AT3G10060, AT3G11800, AT3G11880,
AT3G14860, AT3G15450, AT3G22210, AT3G23255, AT3G24570, AT3G43220, AT3G47160, AT3G48820, AT3G52155, AT3G58760, AT3G61210, AT3G62040, AT4G02120, AT4G08310, AT4G14385, AT4G18970, AT4G19420, AT4G19860, AT4G24750, AT4G25170, AT4G28080, AT4G30993, AT4G31040, AT4G31340, AT4G32960,
AT4G33625, AT4G34090, AT4G36195, AT4G38260, AT4G40030, AT5G02940, AT5G05010, AT5G06750, AT5G06970, AT5G08650, AT5G10070, AT5G11980, AT5G14120, AT5G16120, AT5G17440, AT5G18650, AT5G19210, AT5G19500, AT5G22340, AT5G24165, AT5G24490, AT5G24735, AT5G25265, AT5G26610, AT5G26830,
AT5G32450, AT5G38690, AT5G42765, AT5G42950, AT5G43930, AT5G44020, AT5G44090, AT5G48385, AT5G51140, AT5G56850, AT5G58800, AT5G63000, AT5G63905, AT5G66420, AT5G67385, ATMS1, ATP3, ATS1, ATS2, BBD1, BBX27, BEE2, BGLU44, BGLU8, BLI,
BT2, CA2, CaS, CBL10, CBSX3, CCD1, CCL, CCR1, CEST, CID3, CIPK21, CJD1, CKL13, ckl7, COR413-PM1, CP29, CSP41A, CTR1, CYCH;1, CYP38, CYP72A13, DEG2, DHAR1, DL1, DPE1,
ECR1, EDD1, EIF3A, EMB1303, EMB1865, emb1997, ENODL2, ERD14, ESM1, FAAH, FMN/FHY, FRO6, FRO7, FRO8, G4, GAPC2, GASA6, GC4, GDCH, GLR3.4, GLT1, GOX1, HAT22, HB2, HCS1,
HK3, HMGB2, HUA2, IAA2, IAA9, IMD2, KCS10, KEA6, KICP-02, KUP11, LACS6, LHCA2, LHCB2.1, LHCB2.3, LHCB5, LHCB6, LOG8, LPP3, LSD1, LSF2, LSMT-L, MAB1, MAP70-1, MEE59, ML5,
MOR1, MPK9, MPPalpha, MYA2, NDT2, NEK2, NF-YA4, NQR, NTMC2T6.1, OEP16-1, PAB1, PAS2, PBP1, PDE338, PEL1, PFI, PFK3, PHOT1, PLAT1, PLC2, PLP3b, PMP, PnsB1, POP2, PPOX,
PRA1.A3, PRP40A, PSAO, PSB29, PSBO1, PSBR, PTAC7, PTB1, RABE1c, RABG3B, RAP2.7, RHD3, RHF1A, RKP, RLM3, RLP4, RPN1A, RR1, SCAB1, SCL33, SEC5A, SHW1, SIGC, SK 11, SPP2,
SPPA, TGG1, TRFL8, UAP56a, UBC37, UEV1D-4, VAMP711, VHA-A, VP2, VTE5, WDR55, WNK5
